bisphenol A (part 22 of 39)
Homo sapiens, Comparative Toxicogenomics Database, MeSH C006780

- [INS protein co-treated with Dexamethasone co-treated with 1-Methyl-3-isobutylxanthine co-treated with Indomethacin co-treated with bisphenol A] results in increased expression of PRDM2 mRNA (PMID 28628672)
- [INS protein co-treated with Dexamethasone co-treated with 1-Methyl-3-isobutylxanthine co-treated with Indomethacin co-treated with bisphenol A] results in increased expression of PRICKLE2 mRNA (PMID 28628672)
- [INS protein co-treated with Dexamethasone co-treated with 1-Methyl-3-isobutylxanthine co-treated with Indomethacin co-treated with bisphenol A] results in increased expression of PRIM2 mRNA (PMID 28628672)
- [INS protein co-treated with Dexamethasone co-treated with 1-Methyl-3-isobutylxanthine co-treated with Indomethacin co-treated with bisphenol A] results in increased expression of PRKACG mRNA (PMID 28628672)
- [INS protein co-treated with Dexamethasone co-treated with 1-Methyl-3-isobutylxanthine co-treated with Indomethacin co-treated with bisphenol A] results in increased expression of PRKG1 mRNA (PMID 28628672)
- [INS protein co-treated with Dexamethasone co-treated with 1-Methyl-3-isobutylxanthine co-treated with Indomethacin co-treated with bisphenol A] results in increased expression of PROCR mRNA (PMID 28628672)
- [INS protein co-treated with Dexamethasone co-treated with 1-Methyl-3-isobutylxanthine co-treated with Indomethacin co-treated with bisphenol A] results in increased expression of PRRG1 mRNA (PMID 28628672)
- [INS protein co-treated with Dexamethasone co-treated with 1-Methyl-3-isobutylxanthine co-treated with Indomethacin co-treated with bisphenol A] results in increased expression of PSMG2 mRNA (PMID 28628672)
- [INS protein co-treated with Dexamethasone co-treated with 1-Methyl-3-isobutylxanthine co-treated with Indomethacin co-treated with bisphenol A] results in increased expression of PSMG3-AS1 mRNA (PMID 28628672)
- [INS protein co-treated with Dexamethasone co-treated with 1-Methyl-3-isobutylxanthine co-treated with Indomethacin co-treated with bisphenol A] results in increased expression of PTCH1 mRNA (PMID 28628672)
- [INS protein co-treated with Dexamethasone co-treated with 1-Methyl-3-isobutylxanthine co-treated with Indomethacin co-treated with bisphenol A] results in increased expression of PTEN mRNA (PMID 28628672)
- [INS protein co-treated with Dexamethasone co-treated with 1-Methyl-3-isobutylxanthine co-treated with Indomethacin co-treated with bisphenol A] results in increased expression of PTH1R mRNA (PMID 28628672)
- [INS protein co-treated with Dexamethasone co-treated with 1-Methyl-3-isobutylxanthine co-treated with Indomethacin co-treated with bisphenol A] results in increased expression of PTMA mRNA (PMID 28628672)
- [INS protein co-treated with Dexamethasone co-treated with 1-Methyl-3-isobutylxanthine co-treated with Indomethacin co-treated with bisphenol A] results in increased expression of PXMP4 mRNA (PMID 28628672)
- [INS protein co-treated with Dexamethasone co-treated with 1-Methyl-3-isobutylxanthine co-treated with Indomethacin co-treated with bisphenol A] results in increased expression of PXYLP1 mRNA (PMID 28628672)
- [INS protein co-treated with Dexamethasone co-treated with 1-Methyl-3-isobutylxanthine co-treated with Indomethacin co-treated with bisphenol A] results in increased expression of PYGO2 mRNA (PMID 28628672)
- [INS protein co-treated with Dexamethasone co-treated with 1-Methyl-3-isobutylxanthine co-treated with Indomethacin co-treated with bisphenol A] results in increased expression of RAB18 mRNA (PMID 28628672)
- [INS protein co-treated with Dexamethasone co-treated with 1-Methyl-3-isobutylxanthine co-treated with Indomethacin co-treated with bisphenol A] results in increased expression of RAB40B mRNA (PMID 28628672)
- [INS protein co-treated with Dexamethasone co-treated with 1-Methyl-3-isobutylxanthine co-treated with Indomethacin co-treated with bisphenol A] results in increased expression of RAB7B mRNA (PMID 28628672)
- [INS protein co-treated with Dexamethasone co-treated with 1-Methyl-3-isobutylxanthine co-treated with Indomethacin co-treated with bisphenol A] results in increased expression of RABL2A mRNA (PMID 28628672)
- [INS protein co-treated with Dexamethasone co-treated with 1-Methyl-3-isobutylxanthine co-treated with Indomethacin co-treated with bisphenol A] results in increased expression of RAD21 mRNA (PMID 28628672)
- [INS protein co-treated with Dexamethasone co-treated with 1-Methyl-3-isobutylxanthine co-treated with Indomethacin co-treated with bisphenol A] results in increased expression of RAI2 mRNA (PMID 28628672)
- [INS protein co-treated with Dexamethasone co-treated with 1-Methyl-3-isobutylxanthine co-treated with Indomethacin co-treated with bisphenol A] results in increased expression of RALBP1 mRNA (PMID 28628672)
- [INS protein co-treated with Dexamethasone co-treated with 1-Methyl-3-isobutylxanthine co-treated with Indomethacin co-treated with bisphenol A] results in increased expression of RARA mRNA (PMID 28628672)
- [INS protein co-treated with Dexamethasone co-treated with 1-Methyl-3-isobutylxanthine co-treated with Indomethacin co-treated with bisphenol A] results in increased expression of RARRES1 mRNA (PMID 28628672)
- [INS protein co-treated with Dexamethasone co-treated with 1-Methyl-3-isobutylxanthine co-treated with Indomethacin co-treated with bisphenol A] results in increased expression of RASD1 mRNA (PMID 28628672)
- [INS protein co-treated with Dexamethasone co-treated with 1-Methyl-3-isobutylxanthine co-treated with Indomethacin co-treated with bisphenol A] results in increased expression of RASL10B mRNA (PMID 28628672)
- [INS protein co-treated with Dexamethasone co-treated with 1-Methyl-3-isobutylxanthine co-treated with Indomethacin co-treated with bisphenol A] results in increased expression of RASL11A mRNA (PMID 28628672)
- [INS protein co-treated with Dexamethasone co-treated with 1-Methyl-3-isobutylxanthine co-treated with Indomethacin co-treated with bisphenol A] results in increased expression of RASSF1 mRNA (PMID 28628672)
- [INS protein co-treated with Dexamethasone co-treated with 1-Methyl-3-isobutylxanthine co-treated with Indomethacin co-treated with bisphenol A] results in increased expression of RASSF4 mRNA (PMID 28628672)
- [INS protein co-treated with Dexamethasone co-treated with 1-Methyl-3-isobutylxanthine co-treated with Indomethacin co-treated with bisphenol A] results in increased expression of RBM17 mRNA (PMID 28628672)
- [INS protein co-treated with Dexamethasone co-treated with 1-Methyl-3-isobutylxanthine co-treated with Indomethacin co-treated with bisphenol A] results in increased expression of RCBTB2 mRNA (PMID 28628672)
- [INS protein co-treated with Dexamethasone co-treated with 1-Methyl-3-isobutylxanthine co-treated with Indomethacin co-treated with bisphenol A] results in increased expression of RCOR3 mRNA (PMID 28628672)
- [INS protein co-treated with Dexamethasone co-treated with 1-Methyl-3-isobutylxanthine co-treated with Indomethacin co-treated with bisphenol A] results in increased expression of RDH14 mRNA (PMID 28628672)
- [INS protein co-treated with Dexamethasone co-treated with 1-Methyl-3-isobutylxanthine co-treated with Indomethacin co-treated with bisphenol A] results in increased expression of RECK mRNA (PMID 28628672)
- [INS protein co-treated with Dexamethasone co-treated with 1-Methyl-3-isobutylxanthine co-treated with Indomethacin co-treated with bisphenol A] results in increased expression of REEP5 mRNA (PMID 28628672)
- [INS protein co-treated with Dexamethasone co-treated with 1-Methyl-3-isobutylxanthine co-treated with Indomethacin co-treated with bisphenol A] results in increased expression of RELL1 mRNA (PMID 28628672)
- [INS protein co-treated with Dexamethasone co-treated with 1-Methyl-3-isobutylxanthine co-treated with Indomethacin co-treated with bisphenol A] results in increased expression of REV3L mRNA (PMID 28628672)
- [INS protein co-treated with Dexamethasone co-treated with 1-Methyl-3-isobutylxanthine co-treated with Indomethacin co-treated with bisphenol A] results in increased expression of RFK mRNA (PMID 28628672)
- [INS protein co-treated with Dexamethasone co-treated with 1-Methyl-3-isobutylxanthine co-treated with Indomethacin co-treated with bisphenol A] results in increased expression of RFX5 mRNA (PMID 28628672)
- [INS protein co-treated with Dexamethasone co-treated with 1-Methyl-3-isobutylxanthine co-treated with Indomethacin co-treated with bisphenol A] results in increased expression of RGMA mRNA (PMID 28628672)
- [INS protein co-treated with Dexamethasone co-treated with 1-Methyl-3-isobutylxanthine co-treated with Indomethacin co-treated with bisphenol A] results in increased expression of RIMBP3 mRNA (PMID 28628672)
- [INS protein co-treated with Dexamethasone co-treated with 1-Methyl-3-isobutylxanthine co-treated with Indomethacin co-treated with bisphenol A] results in increased expression of RMDN1 mRNA (PMID 28628672)
- [INS protein co-treated with Dexamethasone co-treated with 1-Methyl-3-isobutylxanthine co-treated with Indomethacin co-treated with bisphenol A] results in increased expression of RMDN2 mRNA (PMID 28628672)
- [INS protein co-treated with Dexamethasone co-treated with 1-Methyl-3-isobutylxanthine co-treated with Indomethacin co-treated with bisphenol A] results in increased expression of RNF13 mRNA (PMID 28628672)
- [INS protein co-treated with Dexamethasone co-treated with 1-Methyl-3-isobutylxanthine co-treated with Indomethacin co-treated with bisphenol A] results in increased expression of RNF170 mRNA (PMID 28628672)
- [INS protein co-treated with Dexamethasone co-treated with 1-Methyl-3-isobutylxanthine co-treated with Indomethacin co-treated with bisphenol A] results in increased expression of RNF185 mRNA (PMID 28628672)
- [INS protein co-treated with Dexamethasone co-treated with 1-Methyl-3-isobutylxanthine co-treated with Indomethacin co-treated with bisphenol A] results in increased expression of RNF220 mRNA (PMID 28628672)
- [INS protein co-treated with Dexamethasone co-treated with 1-Methyl-3-isobutylxanthine co-treated with Indomethacin co-treated with bisphenol A] results in increased expression of RNF26 mRNA (PMID 28628672)
- [INS protein co-treated with Dexamethasone co-treated with 1-Methyl-3-isobutylxanthine co-treated with Indomethacin co-treated with bisphenol A] results in increased expression of ROCK2 mRNA (PMID 28628672)
- [INS protein co-treated with Dexamethasone co-treated with 1-Methyl-3-isobutylxanthine co-treated with Indomethacin co-treated with bisphenol A] results in increased expression of ROGDI mRNA (PMID 28628672)
- [INS protein co-treated with Dexamethasone co-treated with 1-Methyl-3-isobutylxanthine co-treated with Indomethacin co-treated with bisphenol A] results in increased expression of ROR1 mRNA (PMID 28628672)
- [INS protein co-treated with Dexamethasone co-treated with 1-Methyl-3-isobutylxanthine co-treated with Indomethacin co-treated with bisphenol A] results in increased expression of RRAS mRNA (PMID 28628672)
- [INS protein co-treated with Dexamethasone co-treated with 1-Methyl-3-isobutylxanthine co-treated with Indomethacin co-treated with bisphenol A] results in increased expression of RSU1 mRNA (PMID 28628672)
- [INS protein co-treated with Dexamethasone co-treated with 1-Methyl-3-isobutylxanthine co-treated with Indomethacin co-treated with bisphenol A] results in increased expression of SALL2 mRNA (PMID 28628672)
- [INS protein co-treated with Dexamethasone co-treated with 1-Methyl-3-isobutylxanthine co-treated with Indomethacin co-treated with bisphenol A] results in increased expression of SAMD14 mRNA (PMID 28628672)
- [INS protein co-treated with Dexamethasone co-treated with 1-Methyl-3-isobutylxanthine co-treated with Indomethacin co-treated with bisphenol A] results in increased expression of SAP18 mRNA (PMID 28628672)
- [INS protein co-treated with Dexamethasone co-treated with 1-Methyl-3-isobutylxanthine co-treated with Indomethacin co-treated with bisphenol A] results in increased expression of SAP30L mRNA (PMID 28628672)
- [INS protein co-treated with Dexamethasone co-treated with 1-Methyl-3-isobutylxanthine co-treated with Indomethacin co-treated with bisphenol A] results in increased expression of SAP30 mRNA (PMID 28628672)
- [INS protein co-treated with Dexamethasone co-treated with 1-Methyl-3-isobutylxanthine co-treated with Indomethacin co-treated with bisphenol A] results in increased expression of SAR1A mRNA (PMID 28628672)
- [INS protein co-treated with Dexamethasone co-treated with 1-Methyl-3-isobutylxanthine co-treated with Indomethacin co-treated with bisphenol A] results in increased expression of SBSPON mRNA (PMID 28628672)
- [INS protein co-treated with Dexamethasone co-treated with 1-Methyl-3-isobutylxanthine co-treated with Indomethacin co-treated with bisphenol A] results in increased expression of SCAND2P mRNA (PMID 28628672)
- [INS protein co-treated with Dexamethasone co-treated with 1-Methyl-3-isobutylxanthine co-treated with Indomethacin co-treated with bisphenol A] results in increased expression of SDF2 mRNA (PMID 28628672)
- [INS protein co-treated with Dexamethasone co-treated with 1-Methyl-3-isobutylxanthine co-treated with Indomethacin co-treated with bisphenol A] results in increased expression of SDHAF3 mRNA (PMID 28628672)
- [INS protein co-treated with Dexamethasone co-treated with 1-Methyl-3-isobutylxanthine co-treated with Indomethacin co-treated with bisphenol A] results in increased expression of SEC11B mRNA (PMID 28628672)
- [INS protein co-treated with Dexamethasone co-treated with 1-Methyl-3-isobutylxanthine co-treated with Indomethacin co-treated with bisphenol A] results in increased expression of SEC63 mRNA (PMID 28628672)
- [INS protein co-treated with Dexamethasone co-treated with 1-Methyl-3-isobutylxanthine co-treated with Indomethacin co-treated with bisphenol A] results in increased expression of SECISBP2L mRNA (PMID 28628672)
- [INS protein co-treated with Dexamethasone co-treated with 1-Methyl-3-isobutylxanthine co-treated with Indomethacin co-treated with bisphenol A] results in increased expression of SEPSECS mRNA (PMID 28628672)
- [INS protein co-treated with Dexamethasone co-treated with 1-Methyl-3-isobutylxanthine co-treated with Indomethacin co-treated with bisphenol A] results in increased expression of SERINC1 mRNA (PMID 28628672)
- [INS protein co-treated with Dexamethasone co-treated with 1-Methyl-3-isobutylxanthine co-treated with Indomethacin co-treated with bisphenol A] results in increased expression of SERPINA3 mRNA (PMID 28628672)
- [INS protein co-treated with Dexamethasone co-treated with 1-Methyl-3-isobutylxanthine co-treated with Indomethacin co-treated with bisphenol A] results in increased expression of SERPINF1 mRNA (PMID 28628672)
- [INS protein co-treated with Dexamethasone co-treated with 1-Methyl-3-isobutylxanthine co-treated with Indomethacin co-treated with bisphenol A] results in increased expression of SERPING1 mRNA (PMID 28628672)
- [INS protein co-treated with Dexamethasone co-treated with 1-Methyl-3-isobutylxanthine co-treated with Indomethacin co-treated with bisphenol A] results in increased expression of SERTAD1 mRNA (PMID 28628672)
- [INS protein co-treated with Dexamethasone co-treated with 1-Methyl-3-isobutylxanthine co-treated with Indomethacin co-treated with bisphenol A] results in increased expression of SFRP2 mRNA (PMID 28628672)
- [INS protein co-treated with Dexamethasone co-treated with 1-Methyl-3-isobutylxanthine co-treated with Indomethacin co-treated with bisphenol A] results in increased expression of SFT2D2 mRNA (PMID 28628672)
- [INS protein co-treated with Dexamethasone co-treated with 1-Methyl-3-isobutylxanthine co-treated with Indomethacin co-treated with bisphenol A] results in increased expression of SGMS1 mRNA (PMID 28628672)
- [INS protein co-treated with Dexamethasone co-treated with 1-Methyl-3-isobutylxanthine co-treated with Indomethacin co-treated with bisphenol A] results in increased expression of SGMS2 mRNA (PMID 28628672)
- [INS protein co-treated with Dexamethasone co-treated with 1-Methyl-3-isobutylxanthine co-treated with Indomethacin co-treated with bisphenol A] results in increased expression of SH3BGRL mRNA (PMID 28628672)
- [INS protein co-treated with Dexamethasone co-treated with 1-Methyl-3-isobutylxanthine co-treated with Indomethacin co-treated with bisphenol A] results in increased expression of SH3D19 mRNA (PMID 28628672)
- [INS protein co-treated with Dexamethasone co-treated with 1-Methyl-3-isobutylxanthine co-treated with Indomethacin co-treated with bisphenol A] results in increased expression of SHC3 mRNA (PMID 28628672)
- [INS protein co-treated with Dexamethasone co-treated with 1-Methyl-3-isobutylxanthine co-treated with Indomethacin co-treated with bisphenol A] results in increased expression of SIDT2 mRNA (PMID 28628672)
- [INS protein co-treated with Dexamethasone co-treated with 1-Methyl-3-isobutylxanthine co-treated with Indomethacin co-treated with bisphenol A] results in increased expression of SIRT4 mRNA (PMID 28628672)
- [INS protein co-treated with Dexamethasone co-treated with 1-Methyl-3-isobutylxanthine co-treated with Indomethacin co-treated with bisphenol A] results in increased expression of SKIC8 mRNA (PMID 28628672)
- [INS protein co-treated with Dexamethasone co-treated with 1-Methyl-3-isobutylxanthine co-treated with Indomethacin co-treated with bisphenol A] results in increased expression of SLC25A18 mRNA (PMID 28628672)
- [INS protein co-treated with Dexamethasone co-treated with 1-Methyl-3-isobutylxanthine co-treated with Indomethacin co-treated with bisphenol A] results in increased expression of SLC27A3 mRNA (PMID 28628672)
- [INS protein co-treated with Dexamethasone co-treated with 1-Methyl-3-isobutylxanthine co-treated with Indomethacin co-treated with bisphenol A] results in increased expression of SLC29A3 mRNA (PMID 28628672)
- [INS protein co-treated with Dexamethasone co-treated with 1-Methyl-3-isobutylxanthine co-treated with Indomethacin co-treated with bisphenol A] results in increased expression of SLC2A5 mRNA (PMID 28628672)
- [INS protein co-treated with Dexamethasone co-treated with 1-Methyl-3-isobutylxanthine co-treated with Indomethacin co-treated with bisphenol A] results in increased expression of SLC35C1 mRNA (PMID 28628672)
- [INS protein co-treated with Dexamethasone co-treated with 1-Methyl-3-isobutylxanthine co-treated with Indomethacin co-treated with bisphenol A] results in increased expression of SLC39A11 mRNA (PMID 28628672)
- [INS protein co-treated with Dexamethasone co-treated with 1-Methyl-3-isobutylxanthine co-treated with Indomethacin co-treated with bisphenol A] results in increased expression of SLC43A2 mRNA (PMID 28628672)
- [INS protein co-treated with Dexamethasone co-treated with 1-Methyl-3-isobutylxanthine co-treated with Indomethacin co-treated with bisphenol A] results in increased expression of SLC48A1 mRNA (PMID 28628672)
- [INS protein co-treated with Dexamethasone co-treated with 1-Methyl-3-isobutylxanthine co-treated with Indomethacin co-treated with bisphenol A] results in increased expression of SLIT3 mRNA (PMID 28628672)
- [INS protein co-treated with Dexamethasone co-treated with 1-Methyl-3-isobutylxanthine co-treated with Indomethacin co-treated with bisphenol A] results in increased expression of SMARCA1 mRNA (PMID 28628672)
- [INS protein co-treated with Dexamethasone co-treated with 1-Methyl-3-isobutylxanthine co-treated with Indomethacin co-treated with bisphenol A] results in increased expression of SMARCA2 mRNA (PMID 28628672)
- [INS protein co-treated with Dexamethasone co-treated with 1-Methyl-3-isobutylxanthine co-treated with Indomethacin co-treated with bisphenol A] results in increased expression of SMIM11 mRNA (PMID 28628672)
- [INS protein co-treated with Dexamethasone co-treated with 1-Methyl-3-isobutylxanthine co-treated with Indomethacin co-treated with bisphenol A] results in increased expression of SMIM14 mRNA (PMID 28628672)
- [INS protein co-treated with Dexamethasone co-treated with 1-Methyl-3-isobutylxanthine co-treated with Indomethacin co-treated with bisphenol A] results in increased expression of SMIM7 mRNA (PMID 28628672)
- [INS protein co-treated with Dexamethasone co-treated with 1-Methyl-3-isobutylxanthine co-treated with Indomethacin co-treated with bisphenol A] results in increased expression of SMOC1 mRNA (PMID 28628672)
- [INS protein co-treated with Dexamethasone co-treated with 1-Methyl-3-isobutylxanthine co-treated with Indomethacin co-treated with bisphenol A] results in increased expression of SMOC2 mRNA (PMID 28628672)
- [INS protein co-treated with Dexamethasone co-treated with 1-Methyl-3-isobutylxanthine co-treated with Indomethacin co-treated with bisphenol A] results in increased expression of SMYD4 mRNA (PMID 28628672)
- [INS protein co-treated with Dexamethasone co-treated with 1-Methyl-3-isobutylxanthine co-treated with Indomethacin co-treated with bisphenol A] results in increased expression of SNIP1 mRNA (PMID 28628672)
- [INS protein co-treated with Dexamethasone co-treated with 1-Methyl-3-isobutylxanthine co-treated with Indomethacin co-treated with bisphenol A] results in increased expression of SNRPN mRNA (PMID 28628672)
- [INS protein co-treated with Dexamethasone co-treated with 1-Methyl-3-isobutylxanthine co-treated with Indomethacin co-treated with bisphenol A] results in increased expression of SNURF mRNA (PMID 28628672)
- [INS protein co-treated with Dexamethasone co-treated with 1-Methyl-3-isobutylxanthine co-treated with Indomethacin co-treated with bisphenol A] results in increased expression of SOX13 mRNA (PMID 28628672)
- [INS protein co-treated with Dexamethasone co-treated with 1-Methyl-3-isobutylxanthine co-treated with Indomethacin co-treated with bisphenol A] results in increased expression of SPARCL1 mRNA (PMID 28628672)
- [INS protein co-treated with Dexamethasone co-treated with 1-Methyl-3-isobutylxanthine co-treated with Indomethacin co-treated with bisphenol A] results in increased expression of SPCS1 mRNA (PMID 28628672)
- [INS protein co-treated with Dexamethasone co-treated with 1-Methyl-3-isobutylxanthine co-treated with Indomethacin co-treated with bisphenol A] results in increased expression of SPMIP6 mRNA (PMID 28628672)
- [INS protein co-treated with Dexamethasone co-treated with 1-Methyl-3-isobutylxanthine co-treated with Indomethacin co-treated with bisphenol A] results in increased expression of SPOCK1 mRNA (PMID 28628672)
- [INS protein co-treated with Dexamethasone co-treated with 1-Methyl-3-isobutylxanthine co-treated with Indomethacin co-treated with bisphenol A] results in increased expression of SRPX2 mRNA (PMID 28628672)
- [INS protein co-treated with Dexamethasone co-treated with 1-Methyl-3-isobutylxanthine co-treated with Indomethacin co-treated with bisphenol A] results in increased expression of SRPX mRNA (PMID 28628672)
- [INS protein co-treated with Dexamethasone co-treated with 1-Methyl-3-isobutylxanthine co-treated with Indomethacin co-treated with bisphenol A] results in increased expression of SRRM3 mRNA (PMID 28628672)
- [INS protein co-treated with Dexamethasone co-treated with 1-Methyl-3-isobutylxanthine co-treated with Indomethacin co-treated with bisphenol A] results in increased expression of SSBP2 mRNA (PMID 28628672)
- [INS protein co-treated with Dexamethasone co-treated with 1-Methyl-3-isobutylxanthine co-treated with Indomethacin co-treated with bisphenol A] results in increased expression of SSPN mRNA (PMID 28628672)
- [INS protein co-treated with Dexamethasone co-treated with 1-Methyl-3-isobutylxanthine co-treated with Indomethacin co-treated with bisphenol A] results in increased expression of SSU72 mRNA (PMID 28628672)
- [INS protein co-treated with Dexamethasone co-treated with 1-Methyl-3-isobutylxanthine co-treated with Indomethacin co-treated with bisphenol A] results in increased expression of ST3GAL4 mRNA (PMID 28628672)
- [INS protein co-treated with Dexamethasone co-treated with 1-Methyl-3-isobutylxanthine co-treated with Indomethacin co-treated with bisphenol A] results in increased expression of ST6GALNAC6 mRNA (PMID 28628672)
- [INS protein co-treated with Dexamethasone co-treated with 1-Methyl-3-isobutylxanthine co-treated with Indomethacin co-treated with bisphenol A] results in increased expression of STARD5 mRNA (PMID 28628672)
- [INS protein co-treated with Dexamethasone co-treated with 1-Methyl-3-isobutylxanthine co-treated with Indomethacin co-treated with bisphenol A] results in increased expression of STAU1 mRNA (PMID 28628672)
- [INS protein co-treated with Dexamethasone co-treated with 1-Methyl-3-isobutylxanthine co-treated with Indomethacin co-treated with bisphenol A] results in increased expression of STEEP1 mRNA (PMID 28628672)
- [INS protein co-treated with Dexamethasone co-treated with 1-Methyl-3-isobutylxanthine co-treated with Indomethacin co-treated with bisphenol A] results in increased expression of STIM1 mRNA (PMID 28628672)
- [INS protein co-treated with Dexamethasone co-treated with 1-Methyl-3-isobutylxanthine co-treated with Indomethacin co-treated with bisphenol A] results in increased expression of STIM2 mRNA (PMID 28628672)
- [INS protein co-treated with Dexamethasone co-treated with 1-Methyl-3-isobutylxanthine co-treated with Indomethacin co-treated with bisphenol A] results in increased expression of STOML1 mRNA (PMID 28628672)
- [INS protein co-treated with Dexamethasone co-treated with 1-Methyl-3-isobutylxanthine co-treated with Indomethacin co-treated with bisphenol A] results in increased expression of STX12 mRNA (PMID 28628672)
- [INS protein co-treated with Dexamethasone co-treated with 1-Methyl-3-isobutylxanthine co-treated with Indomethacin co-treated with bisphenol A] results in increased expression of STX6 mRNA (PMID 28628672)
- [INS protein co-treated with Dexamethasone co-treated with 1-Methyl-3-isobutylxanthine co-treated with Indomethacin co-treated with bisphenol A] results in increased expression of SULF2 mRNA (PMID 28628672)
- [INS protein co-treated with Dexamethasone co-treated with 1-Methyl-3-isobutylxanthine co-treated with Indomethacin co-treated with bisphenol A] results in increased expression of SUMF1 mRNA (PMID 28628672)
- [INS protein co-treated with Dexamethasone co-treated with 1-Methyl-3-isobutylxanthine co-treated with Indomethacin co-treated with bisphenol A] results in increased expression of SUMO1P3 mRNA (PMID 28628672)
- [INS protein co-treated with Dexamethasone co-treated with 1-Methyl-3-isobutylxanthine co-treated with Indomethacin co-treated with bisphenol A] results in increased expression of SUN2 mRNA (PMID 28628672)
- [INS protein co-treated with Dexamethasone co-treated with 1-Methyl-3-isobutylxanthine co-treated with Indomethacin co-treated with bisphenol A] results in increased expression of SYNPO mRNA (PMID 28628672)
- [INS protein co-treated with Dexamethasone co-treated with 1-Methyl-3-isobutylxanthine co-treated with Indomethacin co-treated with bisphenol A] results in increased expression of SZRD1 mRNA (PMID 28628672)
- [INS protein co-treated with Dexamethasone co-treated with 1-Methyl-3-isobutylxanthine co-treated with Indomethacin co-treated with bisphenol A] results in increased expression of TACC1 mRNA (PMID 28628672)
- [INS protein co-treated with Dexamethasone co-treated with 1-Methyl-3-isobutylxanthine co-treated with Indomethacin co-treated with bisphenol A] results in increased expression of TAF13 mRNA (PMID 28628672)
- [INS protein co-treated with Dexamethasone co-treated with 1-Methyl-3-isobutylxanthine co-treated with Indomethacin co-treated with bisphenol A] results in increased expression of TAFA2 mRNA (PMID 28628672)
- [INS protein co-treated with Dexamethasone co-treated with 1-Methyl-3-isobutylxanthine co-treated with Indomethacin co-treated with bisphenol A] results in increased expression of TAPBPL mRNA (PMID 28628672)
- [INS protein co-treated with Dexamethasone co-treated with 1-Methyl-3-isobutylxanthine co-treated with Indomethacin co-treated with bisphenol A] results in increased expression of TAX1BP3 mRNA (PMID 28628672)
- [INS protein co-treated with Dexamethasone co-treated with 1-Methyl-3-isobutylxanthine co-treated with Indomethacin co-treated with bisphenol A] results in increased expression of TBC1D22B mRNA (PMID 28628672)
- [INS protein co-treated with Dexamethasone co-treated with 1-Methyl-3-isobutylxanthine co-treated with Indomethacin co-treated with bisphenol A] results in increased expression of TBC1D2B mRNA (PMID 28628672)
- [INS protein co-treated with Dexamethasone co-treated with 1-Methyl-3-isobutylxanthine co-treated with Indomethacin co-treated with bisphenol A] results in increased expression of TBC1D5 mRNA (PMID 28628672)
- [INS protein co-treated with Dexamethasone co-treated with 1-Methyl-3-isobutylxanthine co-treated with Indomethacin co-treated with bisphenol A] results in increased expression of TBCC mRNA (PMID 28628672)
- [INS protein co-treated with Dexamethasone co-treated with 1-Methyl-3-isobutylxanthine co-treated with Indomethacin co-treated with bisphenol A] results in increased expression of TBX18 mRNA (PMID 28628672)
